Causal activity model. Organism: Homo sapiens, Mycobacterium tuberculosis H37Rv.

1. ubiquitin binding, enabled by ptpB [PMID 36227980]
   input: UBB [PMID 36227980]
   occurs in: host cell cytoplasm [PMID 36227980]
   part of: symbiont-mediated suppression of host programmed cell death (part of symbiont-mediated suppression of host inflammatory response) [PMID 36227980]
   directly positively regulates (+) step 4 (ptpB phosphatidylinositol-4,5-bisphosphate phosphatase activity) [PMID 36227980]; step 2 (ptpB phosphatidylinositol-4-phosphate phosphatase activity) [PMID 36227980]
2. phosphatidylinositol-4-phosphate phosphatase activity, enabled by ptpB [PMID 36227980]
   occurs in: host cell plasma membrane [PMID 36227980]
   part of: symbiont-mediated suppression of host programmed cell death (part of symbiont-mediated suppression of host inflammatory response) [PMID 36227980]
   directly negatively regulates (-) step 3 (GSDMD phosphatidylinositol-4-phosphate binding) [PMID 36227980]
3. phosphatidylinositol-4-phosphate binding, enabled by GSDMD [PMID 36227980]
   occurs in: plasma membrane [PMID 36227980]
   part of: pyroptotic inflammatory response [PMID 36227980]
   directly positively regulates (+) step 6 (GSDMD wide pore channel activity) [PMID 36227980]
4. phosphatidylinositol-4,5-bisphosphate phosphatase activity, enabled by ptpB [PMID 36227980]
   occurs in: host cell plasma membrane [PMID 36227980]
   part of: symbiont-mediated suppression of host programmed cell death (part of symbiont-mediated suppression of host inflammatory response) [PMID 36227980]
   directly negatively regulates (-) step 5 (GSDMD phosphatidylinositol-4,5-bisphosphate binding) [PMID 36227980]
5. phosphatidylinositol-4,5-bisphosphate binding, enabled by GSDMD [PMID 36227980]
   occurs in: plasma membrane [PMID 36227980]
   part of: pyroptotic inflammatory response [PMID 36227980]
   directly positively regulates (+) step 6 (GSDMD wide pore channel activity) [PMID 36227980]
6. wide pore channel activity, enabled by GSDMD [PMID 33883744]
   input: IL18 [PMID 33883744]; IL1B [PMID 33883744]
   occurs in: plasma membrane [PMID 33883744]
   part of: protein secretion (part of positive regulation of inflammatory response (part of pyroptotic inflammatory response)) [PMID 33883744]

Gene products: GSDMD, IL18, IL1B, UBB, ptpB

Model: Inhibition of GSDMD-mediated pyroptosis by M.tuberculosis PtpB phosphatase that alters membrane phospholipid composition (Human and M.tuberculosis)